Mutation-caused aberrant SNCA to transport of dopamine
KEGG network element N01041, Homo sapiens
Type: Variant

## Definition
SNCA* -| VMAT2

## Steps
(1) SNCA* inhibits VMAT2 (SLC18A2).

## Variants
- 6622v1 (SNCA*)  SNCA mutation

## Genes
- SNCA; synuclein alpha (GeneID 6622)
- SLC18A2; solute carrier family 18 member A2 (GeneID 6571)

## Network maps
- Dopamine and serotonin metabolism (nt06028)
- Parkinson disease (nt06463)

## Pathways
- Parkinson disease (hsa05012)

## Diseases
- Parkinson disease (H00057)

## References
- Jesko H et al. The interplay between parkin and alpha-synuclein; possible implications for the pathogenesis of Parkinson's disease. Acta Neurobiol Exp (Wars) 79:276-289 (2019)
- Guo JT et al. Inhibition of vesicular monoamine transporter-2 activity in alpha-synuclein stably transfected SH-SY5Y cells. Cell Mol Neurobiol 28:35-47 (2008) doi:10.1007/s10571-007-9227-0
